Reaction class: C1b-C1c:*-X:C1b+C1b-C1b+C1b
KEGG reaction class RC03540 (atom-type changes at the reaction centre, the different atoms and the matched atoms)

## Substrate-product pairs
L-Lysine / 4-Chloro-L-lysine

## Reactions
L-Lysine + 2-Oxoglutarate + Oxygen + Cl- + H+ <=> 4-Chloro-L-lysine + Succinate + CO2 + H2O (R12407)

## Pathways
Biosynthesis of various secondary metabolites - part 3 (rn00997)
Metabolic pathways (rn01100)
Biosynthesis of secondary metabolites (rn01110)

## Orthologs
L-lysine 4-chlorinase [EC:1.14.20.-] (K23669)
